# Branched chain ketoacid dehydrogenase kinase, isoform CRA_c (gene BCKDK, UniProt A8MY43, HMDBP09507, locus 16p11.2); also called SubName: Putative uncharacterized protein BCKDK

Organism: Homo sapiens
Type: enzyme
EC: 2.7.11.1, 2.7.11.4
General function: Involved in ATP binding
Domains: BCDHK_Adom3 (PF10436), HATPase_c (PF02518)

## Associated metabolites
Adenosine triphosphate; ADP

## Gene Ontology
Function: atp binding; adenyl nucleotide binding; binding; nucleoside binding; purine nucleoside binding; adenyl ribonucleotide binding

## References
PMID 15616553